Relations between molecules in a Homo sapiens pathway from INOH.
The pairs below are inferred automatically from reactions and complexes. Any citations are for those, not for the pair itself. Where INOH names a whole class, such as kinases, every member is listed, tested or not.

GTP affects ARAF [PMID 7758431, 11399424, 12461567, 15220003, 15221855, 15541651 and 5 more]; BRAF [PMID 1386920, 7758431, 8073291, 8601312, 9560161, 10976102 and 27 more]; RAF1 [PMID 1386920, 1639773, 1708096, 1990291, 1996324, 7758431 and 48 more].
sirolimus affects FKBP1A [PMID 18651095]; MTOR [PMID 11602639, 15050414, 15782132, 15806154, 16283513, 17510244 and 62 more].
GSK3B changes the state of TSC2 [PMID 16959574, 17097148, 18466115, 18651095].
HRAS changes the state of ARAF [PMID 7758431, 11399424, 12461567, 15220003, 15221855, 15541651 and 5 more]; BRAF [PMID 1386920, 7758431, 8073291, 8601312, 9560161, 11278445 and 39 more]; RAF1 [PMID 1386920, 1639773, 1708096, 1990291, 1996324, 7758431 and 49 more].
INSR changes the state of IRS1 [PMID 7935386, 8530377, 11259577, 11897402, 15734146, 16307172 and 8 more]; IRS2 [PMID 11897402, 15734146, 16307172, 16458527, 16814735, 17097148 and 2 more].
Each of KRAS, NRAS changes the state of ARAF [PMID 7758431, 11399424, 12461567, 15220003, 15221855, 15541651 and 5 more]; BRAF [PMID 1386920, 7758431, 8073291, 8601312, 9560161, 11278445 and 39 more]; RAF1 [PMID 1386920, 1639773, 1708096, 1990291, 1996324, 7758431 and 45 more].
SOS1 changes the state of HRAS [PMID 1371879, 1377053, 1379346, 1460037, 1532814, 1549362 and 261 more]; KRAS [PMID 1371879, 1377053, 1460037, 1532814, 1569084, 1604323 and 153 more]; NRAS [PMID 1371879, 1377053, 1460037, 1532814, 1569084, 1604323 and 150 more].
SOS2 changes the state of HRAS [PMID 7513258, 7629138, 7731718, 8387483, 8479541, 8490966 and 25 more]; KRAS, NRAS [PMID 10446041, 11399424, 12461567, 15082862, 15110798, 15179030 and 10 more].
AKT1 controls phosphorylation of AKT1S1 [PMID 11352916, 12524439, 12820960, 12869586, 14973226, 17130464 and 87 more].
AKT2 controls phosphorylation of AKT1S1 [PMID 11352916, 12524439, 12820960, 12869586, 14973226, 17277771 and 5 more].
AKT3 controls phosphorylation of AKT1S1 [PMID 12524439, 14973226, 17277771, 18651095].
GSK3B controls phosphorylation of TSC2 [PMID 16959574, 18466115].
INSR controls phosphorylation of IRS1 [PMID 7935386, 8530377, 11259577, 11897402, 15734146, 16307172 and 7 more]; IRS2, IRS4 [PMID 11897402, 15734146, 16307172, 16458527, 17097148, 17374994 and 1 more].
Found in complexes with one another: INSR, IRS1, PIK3CA, PIK3R1 [PMID 10372961, 10508235, 11114738, 11604231, 11897402, 13678960 and 11 more].
Found in complexes with one another: INSR, IRS2, PIK3CB, PIK3R2 [PMID 10372961, 10508235, 11897402, 14681455, 15996891, 16307172 and 7 more].
Found in complexes with one another: GRB2, INSR, IRS4, SOS1 [PMID 8112292, 9489702, 9716598, 11071869, 11377828, 11777939 and 9 more].
Found in complexes with one another: INSR, IRS1, PIK3CD, PIK3R1 [PMID 10372961, 10508235, 11114738, 11897402, 13678960, 14681455 and 7 more].
Found in complexes with one another: GRB2, INSR, IRS1, SOS2 [PMID 11377828, 15220003, 15689573, 16621671, 16998536, 17097148 and 1 more].
Found in complexes with one another: INS, INSR [PMID 16307172, 17988211].
Found in complexes with one another: ARAF, HRAS, SFN [PMID 17097148].
Found in complexes with one another: ARAF, KRAS, YWHAB [PMID 17097148].
Found in complexes with one another: ARAF, NRAS, YWHAE [PMID 17097148].
Found in complexes with one another: ARAF, HRAS, YWHAG [PMID 17097148].
Found in complexes with one another: ARAF, HRAS, YWHAH [PMID 17097148].
Found in complexes with one another: ARAF, HRAS, YWHAQ [PMID 17097148].
Found in complexes with one another: ARAF, HRAS, YWHAZ [PMID 17097148].
Found in complexes with one another: BRAF, HRAS, SFN [PMID 17097148].
Found in complexes with one another: BRAF, KRAS, YWHAB [PMID 17097148].
Found in complexes with one another: BRAF, NRAS, YWHAE [PMID 17097148, 17979178].
Found in complexes with one another: BRAF, KRAS, YWHAG [PMID 17097148].
Found in complexes with one another: BRAF, KRAS, YWHAH [PMID 17097148].
Found in complexes with one another: BRAF, KRAS, YWHAQ [PMID 17097148].
Found in complexes with one another: BRAF, KRAS, YWHAZ [PMID 17097148, 18332145].
Found in complexes with one another: HRAS, RAF1, YWHAB [PMID 9253109, 16364920, 17097148, 28177880].
Found in complexes with one another: HRAS, RAF1, YWHAE [PMID 17097148, 17979178].
Found in complexes with one another: KRAS, RAF1, SFN [PMID 9253109, 17097148].
Found in complexes with one another: KRAS, YWHAE [PMID 17097148].
Found in complexes with one another: NRAS, RAF1, SFN [PMID 9253109, 17097148].
Found in complexes with one another: NRAS, YWHAB [PMID 17097148].
Found in complexes with one another: NRAS, RAF1, YWHAG [PMID 17097148].
Found in complexes with one another: NRAS, RAF1, YWHAH [PMID 17097148].
Found in complexes with one another: NRAS, RAF1, YWHAQ [PMID 17097148].
Found in complexes with one another: NRAS, RAF1, YWHAZ [PMID 17097148, 18332145].
Found in complexes with one another: IRS1, PIK3CB, PIK3R2 [PMID 11897402, 16621671, 17097148].
Found in complexes with one another: IRS1, SOS1 [PMID 16621671, 16998536].
Found in complexes with one another: IRS2, PIK3CA, PIK3R1 [PMID 11897402, 17097148].
Found in complexes with one another: GRB2, IRS2, SOS1 [PMID 16998536].
Found in complexes with one another: IRS2, PIK3CD, PIK3R2 [PMID 9113989, 10372961, 10508235, 11897402, 14681455, 15996891 and 5 more].
Found in complexes with one another: IRS2, SOS2 [PMID 16998536].
Found in complexes with one another: IRS4, PIK3CA, PIK3R1 [PMID 11897402, 17097148].
Found in complexes with one another: IRS4, PIK3CB, PIK3R2 [PMID 11897402, 17097148].
Found in complexes with one another: IRS4, PIK3CD [PMID 11897402, 17097148].
Found in complexes with one another: IRS4, SOS2 [PMID 16998536].
Found in complexes with one another: PIK3CB, PIK3R1 [PMID 10372961, 10508235, 11114738, 13678960, 14681455, 15689573 and 7 more].
Found in complexes with one another: PIK3CA, PIK3R2 [PMID 10372961, 10508235, 14681455, 15996891, 16307172, 16621671 and 4 more].
Found in complexes with one another: AKT1S1, MLST8, MTOR, RPTOR [PMID 12150925, 12150926, 12718876, 14681455, 15268862, 15467718 and 17 more].
Found in complexes with one another: FKBP8, MLST8, MTOR, RPTOR.
Found in complexes with one another: FKBP1A, MTOR [PMID 18651095].
Found in complexes with one another: EIF4E, EIF4EBP1 [PMID 17097148].

Genes (39): AKT1, AKT1S1, AKT2, AKT3, ARAF, BRAF, EIF4E, EIF4EBP1, FKBP1A, FKBP8, GRB2, GSK3B, HRAS, INS, INSR, IRS1, IRS2, IRS4, KRAS, MLST8, MTOR, NRAS, PIK3CA, PIK3CB, PIK3CD, PIK3R1, PIK3R2, RAF1, RPTOR, SFN, SOS1, SOS2, TSC2, YWHAB, YWHAE, YWHAG, YWHAH, YWHAQ, YWHAZ
Small molecules (2): GTP; sirolimus

Pathway: Insulin receptor signaling (Mammal) ( Insulin receptor signaling (Mammal) )